Pathway: pentose and glucuronate interconversion
Organism: Salmonella choleraesuis (strain SC-B67)

Class: Carbohydrate metabolism

Member: Uronate isomerase, gene uxaC (SCH_3078), UniProt Q57JX8, EC 5.3.1.12
  D-glucuronate = D-fructuronate [RHEA:13049]
  aldehydo-D-galacturonate = keto-D-tagaturonate [RHEA:27702]
  Evidence for the pathway: by sequence model
Member: Mannonate dehydratase, gene uxuA (SCH_3076), UniProt Q57JY0, EC 4.2.1.8
  D-mannonate = 2-dehydro-3-deoxy-D-gluconate + H2O [RHEA:20097]
  Cofactors: Fe(2+), Mn(2+)
  Function: Catalyzes the dehydration of D-mannonate.
  Evidence for the pathway: by sequence model
